Plant roots release root exudates that exhibit a chemoattractive effect toward a diverse microflora
Rhizobia and non-rhizobial nodule bacteria with ACC deaminase increase both nodulation and stress resistance. Elisa Gamalero, et al. Front Microbiol. 2025;16(NA). PMC12417122, F1

Plant roots release root exudates that exhibit a chemoattractive effect toward a diverse microflora. that become unique of the plant according to the plant species, the phenological stage and its health status. Various abiotic and biotic stress factors, such as high temperature, salinity, drought and heavy metal pollution, could impair the establishment of the legume-rhizobia symbiosis, as well as plant growth and health and affect the composition of the microbiota. Rhizobia, Non-Rhizobial Endophytes (NREs) or PGPB expressing ACC deaminase can alleviate plant stress induced by all these factors by lowering the levels of stress ethylene according to a metabolic pathway well described by Glick et al. (2007) and reported in the red box. It has been widely demonstrated that mutants lacking ACC deaminase are unable to support plants facing such stressful conditions through the reduction of ethylene level. Despite the potentiality of the system and the increasing importance of these stressors, especially under climate change, at our knowledge, no scientific papers describing the effect of rhizobia expressed ACC deaminase on legume plants facing cold stress, flooding, organic pollution, pest attack and nematode colonization have been published. This figure was created with BioRender.com
